MNXR113770: an aldopyranose:NAD+ 1-oxidoreductase

Reaction: NADH + Aldono-1,5-lactone = Aldopyranose + NAD(+)
Not balanced or not checked.
Compounds:
- NADH (MNXM10; chebi:57945), C21H27N7O14P2, charge -2, SMILES NC(=O)C1=CN([C@@H]2O[C@H](COP(=O)([O-])OP(=O)([O-])OC[C@H]3O[C@@H](N4C=NC5=C4N=CN=C5N)[C@H](O)[C@@H]3O)[C@@H](O)[C@H]2O)C=CC1
- Aldono-1,5-lactone (MNXM728419; keggC:C20616)
- Aldopyranose (MNXM146261; keggC:C20655)
- NAD(+) (MNXM8; chebi:57540), C21H26N7O14P2, charge -1, SMILES NC(=O)C1=CC=C[N+]([C@@H]2O[C@H](COP(=O)([O-])OP(=O)([O-])OC[C@H]3O[C@@H](N4C=NC5=C4N=CN=C5N)[C@H](O)[C@@H]3O)[C@@H](O)[C@H]2O)=C1
EC numbers: 1.1.1.359 (aldose 1-dehydrogenase [NAD(P)(+)])

The same reaction in each source database:
- KEGG R10428 (an aldopyranose:NAD+ 1-oxidoreductase): Aldopyranose + NAD+ <=> Aldono-1,5-lactone + NADH + H+
